Lipoprotein biosynthesis (N-acyl transfer) in Mycobacterium bovis (strain BCG / Pasteur 1173P2)

Class: Protein modification

Member: Bifunctional apolipoprotein N-acyltransferase/polyprenol monophosphomannose synthase, gene lnt (BCG_2070c), UniProt A0A0H3M5A8, EC 2.3.1.269, 2.4.1.-, 2.4.1.83
  N-terminal S-1,2-diacyl-sn-glyceryl-L-cysteinyl-[lipoprotein] + a glycerophospholipid = N-acyl-S-1,2-diacyl-sn-glyceryl-L-cysteinyl-[lipoprotein] + a 2-acyl-sn-glycero-3-phospholipid + H(+) [RHEA:48228] PMID:24093492
  a di-trans,poly-cis-dolichyl phosphate + GDP-alpha-D-mannose = a di-trans,poly-cis-dolichyl beta-D-mannosyl phosphate + GDP [RHEA:21184]
  Location: Cell membrane; Multi-pass membrane protein
